Caption: (A) Proposed mechanism of acetyl-CoA synthesis at the A-cluster of ACS, from of []. See the text for details.
Paper: Acetogenesis and the Wood-Ljungdahl Pathway of CO2 Fixation. Stephen W. Ragsdale, et al. Biochim Biophys Acta. ;1784(12):1873-1898. PMC2646786, F14
Pathway figure: Proposed mechanism of acetyl-CoA synthesis at the A-cluster of ACS, from  of
